Peptidyl-prolyl cis-trans isomerase FKBP7 (gene FKBP7, UniProt Q9Y680, HMDBP07686, locus 2q31.2); also called 23 kDa FK506-binding protein, 23 kDa FKBP, FK506-binding protein 7, FKBP-23, FKBP-7, PPIase FKBP7, Rotamase

Organism: Homo sapiens
EC: 5.2.1.8
Location: Endoplasmic reticulum lumen
General function: Involved in calcium ion binding
Specific function: PPIases accelerate the folding of proteins during protein synthesis
Domains: FKBP_C (PF00254)

Associated metabolites:
Calcium

Gene Ontology:
Function: cation binding; calcium ion binding; ion binding; metal ion binding; binding
Process: metabolic process; protein metabolic process; cellular protein metabolic process; protein folding; macromolecule metabolic process

References:
PMID 15489334, PMID 12975309